Pathway: thiamine diphosphate biosynthesis
Organism: Magnetococcus marinus (strain ATCC BAA-1437 / JCM 17883 / MC-1)

Class: Cofactor biosynthesis

Member: Thiazole synthase, gene thiG (Mmc1_0670), UniProt A0L5E8, EC 2.8.1.10
  [ThiS sulfur-carrier protein]-C-terminal-Gly-aminoethanethioate + 2-iminoacetate + 1-deoxy-D-xylulose 5-phosphate = [ThiS sulfur-carrier protein]-C-terminal Gly-Gly + 2-[(2R,5Z)-2-carboxy-4-methylthiazol-5(2H)-ylidene]ethyl phosphate + 2 H2O + H(+) [RHEA:26297]
  Location: Cytoplasm
  Evidence for the pathway: by sequence model
